YNCG0027W (SGD:S000006749)
Organism: Saccharomyces cerevisiae S288C
Type: Gene Ontology causal activity model

Annotated activities:
- YNCG0027W acts in translational elongation [PMID 9023104]
- YNCG0027W acts in regulation of translation in response to stress [PMID 27609601]
- YNCG0027W has ribosome binding [PMID 27609601]
- YNCG0027W has translation repressor activity [PMID 27609601]
- YNCG0027W has triplet codon-amino acid adaptor activity [PMID 9023104]
Other statements:
- YNCG0027W (located in cytosol) [PMID 9023104]